Pathway figure: Ingenuity Pathway Analysis® network depicting relationships among genes involved in immune and metabolic responses due to IMI with Streptococcus uberis
Paper: Gene network and pathway analysis of bovine mammary tissue challenged with Streptococcus uberis reveals induction of cell proliferation and inhibition of PPARγ signaling as potential mechanism for the negative relationships between immune response and lipid metabolism. Kasey M Moyes, et al. BMC Genomics. 2009;10:542-542. PMC2784807, F5
Text mining of the figure suggests these Homo sapiens genes: LTF, PLAU, PLAUR, CD14, CD36, SELP, LPL, GPAM, SOD1, SCD, LPIN1, BCL3, FOS
Text mining of the figure suggests these Mus musculus genes: Ltf, Plau, Plaur, Cd14, Cd36, Selp, Lpl, Gpam, Sod1, Lpin1, Bcl3, Fos

Caption: Ingenuity Pathway Analysis® network depicting relationships among genes involved in immune and metabolic responses due to IMI with Streptococcus uberis. Red denotes up-regulation and green down-regulation of the gene. Arrows highlighted in blue and orange represent the known positive and negative relationships with TNF, respectively.
